MNXR95039: 4alpha-methylzymosterol demethylase

Reaction: formate (MNXM39) + NADP(+) (MNXM5) + zymosterol (MNXM738369) + 2 H2O (WATER) = 4 methylzymosterol (MNXM731874) + 2 O2 (MNXM735438) + NADPH (MNXM738702)
Not balanced or not checked.
Compounds:
- formate (MNXM39; chebi:15740), CHO2, charge -1, SMILES [H]C(=O)[O-]
- NADP(+) (MNXM5; chebi:58349), C21H25N7O17P3, charge -3, SMILES NC(=O)C1=CC=C[N+]([C@@H]2O[C@H](COP(=O)([O-])OP(=O)([O-])OC[C@H]3O[C@@H](N4C=NC5=C4N=CN=C5N)[C@H](OP(=O)([O-])[O-])[C@@H]3O)[C@@H](O)[C@H]2O)=C1
- zymosterol (MNXM738369; chebi:18252), C27H44O, charge 0, SMILES CC(C)=CCC[C@@H](C)[C@H]1CC[C@H]2C3=C(CC[C@]12C)[C@@]1(C)CC[C@H](O)C[C@@H]1CC3
- H2O (WATER; mnx:WATER), H2O, charge 0, SMILES [H]O[H]
- 4 methylzymosterol (MNXM731874; biggM:4mzym)
- O2 (MNXM735438; chebi:15379), O2, charge 0, SMILES O=O
- NADPH (MNXM738702; chebi:57783), C21H26N7O17P3, charge -4, SMILES NC(=O)C1=CN([C@@H]2O[C@H](COP(=O)([O-])OP(=O)([O-])OC[C@H]3O[C@@H](N4C=NC5=C4N=CN=C5N)[C@H](OP(=O)([O-])[O-])[C@@H]3O)[C@@H](O)[C@H]2O)C=CC1

The same reaction in each source database:
- BiGG 4MZYMDM (4alpha-methylzymosterol demethylase): Formate + 2 H2O H2O + Nicotinamide adenine dinucleotide phosphate + Zymosterol C27H44O = 2 H+ + Nicotinamide adenine dinucleotide phosphate - reduced + 2 O2 O2 + 4 methylzymosterol C28H46O
